N-acetylmuramate degradation in Cronobacter sakazakii (strain ATCC BAA-894) (Enterobacter sakazakii)

Class: Amino-sugar metabolism

Member: N-acetylmuramic acid 6-phosphate etherase, gene murQ (ESA_00699), UniProt A7MGZ1, EC 4.2.1.126
  N-acetyl-D-muramate 6-phosphate + H2O = N-acetyl-D-glucosamine 6-phosphate + (R)-lactate [RHEA:26410]
  Evidence for the pathway: by sequence model
